WASF1 (Homo sapiens): relations recorded in Comparative Toxicogenomics Database
Gene-to-gene relations here were derived automatically, often by joining two papers through a shared chemical. They need not mean that one gene acts on the other.

WASF1 has its expression controlled by NOG [PMID 27188386].
WASF1 is affected by 17beta-estradiol [PMID 22574217]; CGP 52608 [PMID 28238834]; Copper [PMID 20931265]; FR900359 [PMID 37730182]; acrolein [PMID 32699268]; aflatoxin B1 [PMID 27153756]; all-trans-retinoic acid [PMID 33167477]; alpha-pinene [PMID 32699268]; bisphenol A [PMID 31715268, 34947998]; cadmium atom [PMID 35301059]; cyclosporin A [PMID 25562108, 27989131]; dicrotophos [PMID 28302478]; dorsomorphin [PMID 27188386]; doxorubicin [PMID 29803840]; gallic acid [PMID 34408198]; hydrogen peroxide [PMID 18951874]; ivermectin [PMID 32959892]; ozone [PMID 32699268]; sodium arsenite [PMID 34032870]; thiosemicarbazone [PMID 20931265]; trichostatin A [PMID 24935251, 26272509, 27188386]; tris(2-butoxyethyl) phosphate [PMID 29024780]; valproic acid [PMID 23179753, 24935251, 25979313, 27188386]; volatile organic compound [PMID 32699268]; vorinostat [PMID 27188386].
WASF1 is in a complex with RORA.